NikR - Rhizobiales
Rhizobiales, RegPrecise 3

Biological process: Nickel homeostasis
Effector: Nickel ion, (Ni2+)
Regulator family: NikR
Regulator type: Transcription factor
Regulation mode: repressor
Genomes: Brucella melitensis 16M (6 genes); Bradyrhizobium japonicum USDA 110 (3 genes); Rhodopseudomonas palustris CGA009 (2 genes); Bradyrhizobium sp. BTAi1 (5 genes)
Most common sites: GTATGAT-(14)-ATCATAC, GTATGAC-(14)-TTCATAC, GTATGAT-(14)-ATCATAT, ATATGAT-(14)-ATCATAC, GTATGAC-(14)-ATCATAC, GTATGAA-(14)-GTCATAC

Regulated gene orthologs, most conserved first:
- nikR (Nickel responsive regulator NikR, CopG family): 3 of 4 genomes (BMEII0486, RPA4756, BBta_6191)
- omp_Ni (Predicted outer membrane nickel transporter, TonB-dependent family): 3 of 4 genomes (bll6948, RPA4757, BBta_6192)
- hoxN (high-affinity nickel-transporter, NiCoT family): 2 of 4 genomes (bll6949, BBta_1993)
- nikA (Nickel ABC transporter, periplasmic nickel-binding protein NikA (TC 3.A.1.5.3)): 1 of 4 genomes (BMEII0487)
- nikB (Nickel transport system permease protein NikB (TC 3.A.1.5.3)): 1 of 4 genomes (BMEII0488)
- nikC (Nickel transport system permease protein NikC (TC 3.A.1.5.3)): 1 of 4 genomes (BMEII0489)
- nikD (Nickel transport ATP-binding protein NikD (TC 3.A.1.5.3)): 1 of 4 genomes (BMEII0490)
- nikE (Nickel transport ATP-binding protein NikE (TC 3.A.1.5.3)): 1 of 4 genomes (BMEII0491)
- omp_Ni-2 (Nickel-regulated outer membrane transporter, TonB-dependent family): 1 of 4 genomes (BBta_3362)
- hoxN2 (high-affinity nickel-transporter, NiCoT family): 1 of 4 genomes (BBta_3358)
